Opioid Signalling

Organism: Homo sapiens
Source: Reactome R-HSA-111885

Parent pathway: G alpha (i) signalling events
Contains the pathways:
- G-protein activation
- G-protein mediated events
- DARPP-32 events

Opioids are chemical substances similar to opiates, the active substances found in opium (morphine, codeine etc.). Opioid action is mediated by the receptors for endogenous opioids; peptides such as the enkephalins, the endorphins or the dynorphins. Opioids possess powerful analgesic and sedative effects, and are widely used as pain-killers. Their main side-effect is the rapid establishment of a strong addiction. Opioids receptors are G-protein coupled receptors (GPCR). There are four classes of receptors: mu (MOR), kappa (KOR) and delta (DOR), and the nociceptin receptor (NOP).
Evidence (PubMed): 9218123, 16612131, 9422713

Steps in order:

1. Opioid dissociates from MOR
Different ligands of the MOR receptor can promote MOR phosphorylation, uncoupling, endocytosis or inactivation. For example, the endogenous peptide ligands at the MOR induce rapid desensitization, endocytosis and rapid receptor recycling. By contrast, morphine induces little to no endocytosis, tolerance and dependence. The agonist-dependent phosphorylation of opioid receptors changes the receptor conformation and increases the affinity of the receptors for cytosolic beta-arrestin proteins. This results in an uncoupling of G protein signalling and recruitment of the endocytotic machinery leading to receptor internalization and rapid resensitization. By contrast, PKC phosphorylation by non internalizing opioid ligands (e.g., morphine) cause receptors to remain inactivated in the plasma membrane, leading to signaling desensitization and opioid tolerance. In this case receptors appear to require activity of a phosphatase to be resensitized.
Opioid:MOR [plasma membrane] -> OPRM1 [plasma membrane] + Opioid peptide [extracellular region]
Where:
  Opioid:MOR = complex of OPRM1, Opioid peptide
  Opioid peptide = any of POMC(237-267), PDYN(226-230), POMC(237-241)
Evidence (PubMed): 15272312, 16682505
Followed by: step 2

2. Opioid binds MOR
The binding of an opiate peptide to the mu opiate receptor stabilises the receptor conformation in a state of high affinity, both for the ligand itself, and for the G-protein.
OPRM1 [plasma membrane] + Opioid peptide [extracellular region] -> Opioid:MOR [plasma membrane]
Evidence (PubMed): 7905839
Leads on, in another pathway, to: The high affinity receptor complex binds to G-protein (in G-protein activation)

Participating genes (sub-pathways included) (90): ADCY1, ADCY2, ADCY3, ADCY4, ADCY5, ADCY6, ADCY7, ADCY8, ADCY9, AHCYL1, CALM1, CAMK2A, CAMK2B, CAMK2D, CAMK2G, CAMK4, CAMKK1, CAMKK2, CDK5, CREB1, GNA11, GNA14, GNA15, GNAI1, GNAI2, GNAI3, GNAL, GNAQ, GNAT3, GNB1, GNB2, GNB3, GNB4, GNB5, GNG10, GNG11, GNG12, GNG13, GNG2, GNG3, GNG4, GNG5, GNG7, GNG8, GNGT1, GNGT2, GRK2, ITPR1, ITPR2, ITPR3, KPNA2, MAPK1, NBEA, OPRM1, PDE1A, PDE1B, PDE1C, PDE4A, PDE4B, PDE4C, PDE4D, PDYN, PLA2G4A, PLCB1, PLCB2, PLCB3, PLCB4, POMC, PPP1CA, PPP1R1B, PPP2CA, PPP2CB, PPP2R1A, PPP2R1B, PPP2R5D, PPP3CA, PPP3CB, PPP3CC, PPP3R1, PRKACA, PRKACB, PRKACG, PRKAR1A, PRKAR1B, PRKAR2A, PRKAR2B, PRKCA, PRKCD, PRKCG, PRKX